Organism: Mus musculus
Source: miRTarBase
Content: experimentally tested microRNA to target interactions; genes are those of the organism named

Weak evidence from HITS-CLIP, PMID 21258322 (1):
- Ncbp3 (nuclear cap binding subunit 3)

Weak evidence from HITS-CLIP, PMID 23142080 (4):
- Fam168b (family with sequence similarity 168, member B)
- Mtcl1 (microtubule crosslinking factor 1)
- Tnpo3 (transportin 3)
- Map3k1 (mitogen-activated protein kinase kinase kinase 1)

Weak evidence from HITS-CLIP, PMID 23597149 (1):
Ccdc25

Weak evidence from HITS-CLIP, PMID 25083871 (1):
Ildr2

microRNA: mmu-miR-3070-3p
